MNXR204899: reaction in the MetaNetX namespace

Reaction: UDP-N-acetyl-alpha-D-galactosamine + Ganglioside GD3 (d18:1/12:0) = UDP + GD2
Not balanced or not checked.
Compounds:
- UDP-N-acetyl-alpha-D-galactosamine (MNXM1100890; chebi:67138), C17H25N3O17P2, charge -2, SMILES CC(=O)N[C@H]1[C@@H](OP(=O)([O-])OP(=O)([O-])OC[C@H]2O[C@@H](N3C=CC(=O)NC3=O)[C@H](O)[C@@H]2O)O[C@H](CO)[C@H](O)[C@@H]1O
- Ganglioside GD3 (d18:1/12:0) (MNXM1371867; hmdb:HMDB0004911), C64H113N3O29, charge 0, SMILES CCCCCCCCCCCCC/C=C/[C@@H](O)[C@H](CO[C@@H]1O[C@H](CO)[C@@H](O[C@@H]2O[C@H](CO)[C@H](O)[C@H](O[C@]3(C(=O)O)C[C@H](O)[C@@H](NC(C)=O)C([C@H](O)[C@@H](CO)O[C@]4(C(=O)O)C[C@H](O)[C@@H](NC(C)=O)C([C@H](O)[C@H](O)CO)O4)O3)[C@H]2O)[C@H](O)C1O)NC(=O)CCCCCCCCCCC
- UDP (MNXM1102128; chebi:58223), C9H11N2O12P2, charge -3, SMILES O=C1C=CN([C@@H]2O[C@H](COP(=O)([O-])OP(=O)([O-])[O-])[C@@H](O)[C@H]2O)C(=O)N1
- GD2 (MNXM1563988; vmhM:gd2_hs), C61H101N4O34*, charge -2, SMILES [*]C(=O)N[C@@H](CO[C@@H]1O[C@H](CO)[C@@H](O[C@@H]2O[C@H](CO)[C@H](O[C@@H]3O[C@H](CO)[C@H](O)[C@H](O)[C@H]3NC(C)=O)[C@H](O[C@]3(C(=O)[O-])C[C@H](O)[C@@H](NC(C)=O)C([C@H](O)[C@@H](CO)O[C@]4(C(=O)[O-])C[C@H](O)[C@@H](NC(C)=O)C([C@H](O)[C@H](O)CO)O4)O3)[C@H]2O)[C@H](O)[C@H]1O)[C@H](O)/C=C/CCCCCCCCCCCCC

The same reaction in each source database:
- VMH GALGT3: UDP-N-acetyl-D-galactosamine(2-) + GD3 => h + UDP + GD2
- VMH HMR_0842: GD3 + UDP-N-acetyl-D-galactosamine(2-) => h + UDP + GD2
